Curated chemical-gene interactions, Comparative Toxicogenomics Database
Organism: Rattus norvegicus

The compound affects the activity of protein:
- Aco1 (PMID 11731422)

Compound: adriamycinol (MeSH C010013)
